Transport systems of one family in the Transporter Classification Database (Putative transport proteins).

UP of 387 aas with 7 N-terminal TMSs and a C-terminal methyl-accepting chemotaxis protein 3 domain.
  Example: UP of Lokiarchaeum sp. GC14_75
  Protein: KKK40667 - KKK40667.1 Methyl-accepting chemotaxis protein 3 - Lokiarchaeum sp. GC14_75 - 7 TMS

Uncharacterized sensor histidine kinase of 434 aas and 6 TMSs with a COG0642 domain.
  Example: UP of Lokiarchaeum sp. GC14-75
  Protein: KKK44408 - KKK44408.1 Signal transduction histidine kinase - Lokiarchaeum sp. GC14_75 - 6 TMS

The aerotaxis protein, Aer or YqjJ of 506 aas and 1 or 2 TMSs. The aerotactic response causes the accumulation of cells around air bubbles in liquid media under a cover slip. The nature of the sensory stimulus detected by this protein is the proton motive force (pmf) and the cellular redox state. It uses an FAD prosthetic group as a redox sensor to monitor oxygen levels (Bibikov et al. 1997). The redox properties and PAS domain structure of Aer indicate a multistate sensing mechanism (Maschmann et al. 2022).
  Example: Aer of E. coli
  Substrates: electron
  Protein: aer (P50466) - Aerotaxis receptor - Escherichia coli (strain K12) - 1 TMS - Cell inner membrane / Multi-pass membrane protein

This is The Archael N-terminal Transmembrane Domain Linked to a Sensor Kinase or MCP Domain (N-TM/SK/MCP) Family (TC 9.B.334).